EC 2.7.1.190: aminoglycoside 2''-phosphotransferase (BRENDA) (part 1 of 2)
Reaction: GTP + gentamicin = GDP + gentamicin 2''-phosphate
Class: Transferases > Transferring phosphorus-containing groups > Phosphotransferases with an alcohol group as acceptor
Synonyms: aacA-aphD, aminoglycoside (2'') kinase, aminoglycoside 2''-phosphotransferase type IIIa, aminoglycoside-2''-phosphotransferase type IVa, APH(2''), APH(2'')-Id, Aph(2'')-If, APH(2'')-IVa, aphD, bifunctional 6'-aminoglycoside acetyltransferase/2'-aminoglycoside phosphotransferase, bifunctional AAC/APH, bifunctional aminoglycoside acetyltransferase(6')-Ie/aminoglycoside phosphotransferase(2'')-Ia, gentamicin kinase, gentamicin phosphotransferase, gentamicin resistance protein

Protein in Enterococcus casseliflavus: aph(2'')-Id (O68183) (isoform aminoglycoside-2''-phosphotransferase type IVa) [Shi 2011]; aph(2'')-Id (O68183) [Shi 2012]; studied in [Caldwell 2018, Kaplan 2016, Leban 2017]
Reaction and mechanism in Enterococcus casseliflavus: GTP + gentamicin = GDP + gentamicin 2''-phosphate (the reaction of APH(2'')-IVa proceeds by a Bi-Bi mechanism in which aminoglycoside and ATP or GTP bind randomly) [Kaplan 2016]
Natural substrates and products in Enterococcus casseliflavus: GTP + dibekacin -> GDP + dibekacin 2''-phosphate [Caldwell 2018]; GTP + gentamicin -> GDP + gentamicin 2''-phosphate [Caldwell 2018, Kaplan 2016]; GTP + kanamycin -> GDP + kanamycin 2''-phosphate [Caldwell 2018]; GTP + lividomycin -> GDP + lividomycin 2''-phosphate [Caldwell 2018]; GTP + neomycin -> GDP + neomycin 2''-phosphate [Caldwell 2018]; GTP + ribostamycin -> GDP + ribostamycin 2''-phosphate [Caldwell 2018]; ATP + kanamycin -> ADP + kanamycin 2''-phosphate [Leban 2017]; ATP + tobramycin -> ADP + tobramycin 2''-phosphate [Leban 2017]
Substrates and products in Enterococcus casseliflavus: ATP + tobramycin -> ADP + tobramycin 2''-phosphate [Shi 2012]; GTP + tobramycin -> GDP + tobramycin 2''-phosphate [Shi 2012]; GTP + lividomycin -> GDP + lividomycin 2''-phosphate (enzyme binding structure analysis, overview) [Caldwell 2018]; most aminoglycosides are based upon a neamine core, i.e. a central 2-deoxystreptamine (2-DOS) ring with an aminohexose sugar linked to 2-DOS at the 4-position. These rings form the minimal active element of an aminoglycoside antibiotic, and two subclasses of aminoglycosides are formed from elaboration of this scaffold. Addition of rings to the 5- and 6-positions of 2-DOS differentiate aminoglycosides into the 4,5-disubstituted (ribostamycin, neomycin, and lividomycin) and 4,6-disusbstituted (kanamycin, gentamicin, and dibekacin) groups [Caldwell 2018]; GTP + G418 -> GDP + G418 2''-phosphate [Kaplan 2016]; GTP + sisomicin -> GDP + sisomicin 2''-phosphate [Kaplan 2016]; enzyme assay with coupling the release of ADP to a pyruvate kinase/lactate dehydrogenase reaction [Leban 2017]
Cofactors in Enterococcus casseliflavus: GTP [Caldwell 2018, Kaplan 2016]; ATP [Leban 2017]
Metals and ions in Enterococcus casseliflavus: Mg2+ (required) [Caldwell 2018, Kaplan 2016, Leban 2017]
Inhibitors (-) in Enterococcus casseliflavus: kanamycin A [Leban 2017]; identification os specific inhibitors of APHs that can restore bacterial susceptibility to aminoglycosides, screening of the Zinc database for search for allosteric inhibitors that bind to small cavities of the protein and block the enzyme function by perturbing its dynamics, docking study usig the crystal structure of the enzyme (PDB ID 3SG8) with removed aminoglycoside substrate, overview. The two interactions with side chain of Arg211 and backbones of Leu209 and Gly210 are shown to play an essential role in the inhibition of APH. No inhibition by ZINC6751595 and ZINC8981627 [Leban 2017]; ZINC05277506 [Leban 2017]; ZINC08981682 (10% inhibition at 0.5 mM) [Leban 2017]; ZINC1143187 (45% inhibition at 0.5 mM) [Leban 2017]; ZINC12636347 (24% inhibition at 0.5 mM) [Leban 2017]; ZINC13001089 [Leban 2017]; ZINC13001091 (9% inhibition at 0.5 mM) [Leban 2017]; ZINC13236811 (63% inhibition at 0.5 mM of APH(2'')-IVa, ZINC13236811 is a non-competitive inhibitor of APH(2'')-IVa towards both ATP and ZINC8790387) [Leban 2017]; ZINC13572054 (68% inhibition at 0.5 mM) [Leban 2017]; ZINC14746000 (12% inhibition at 0.5 mM) [Leban 2017]; ZINC1792615 (27% inhibition at 0.5 mM) [Leban 2017]; ZINC20737652 (14% inhibition at 0.5 mM) [Leban 2017]; ZINC20785546 (26% inhibition at 0.5 mM) [Leban 2017]; ZINC22357542 (14% inhibition at 0.5 mM) [Leban 2017]; ZINC22406103 (19% inhibition at 0.5 mM) [Leban 2017]; ZINC36046879 [Leban 2017]; ZINC36589946 (12% inhibition at 0.5 mM) [Leban 2017]; ZINC40455179 (17% inhibition at 0.5 mM) [Leban 2017]; ZINC52627502 [Leban 2017]; ZINC8790387 [Leban 2017]
Ki in Enterococcus casseliflavus: 0.074 mM for ZINC13236811 (pH 7.5, 25°C, recombinant enzyme, versus kanamycin) [Leban 2017]; 0.085 mM for ZINC13236811 (pH 7.5, 25°C, recombinant enzyme, versus ATP) [Leban 2017]
KM in Enterococcus casseliflavus: 0.049 mM for GTP (mutant F95Y, pH 7.5, 37°C) [Shi 2012]; 0.055 mM for ATP (mutant F95M, pH 7.5, 37°C) [Shi 2012]; 0.069 mM for ATP (wild-type, pH 7.5, 37°C) [Shi 2012]; 0.072 mM for ATP (mutant F95Y, pH 7.5, 37°C) [Shi 2012]; 0.156 mM for GTP (mutant F95M, pH 7.5, 37°C) [Shi 2012]; 0.168 mM for GTP (wild-type, pH 7.5, 37°C) [Shi 2012]; steady-state and transient kinetics [Caldwell 2018, Kaplan 2016]; steady-state kinetics [Leban 2017]
kcat in Enterococcus casseliflavus: 1.06 s-1 for ATP (mutant F95Y, pH 7.5, 37°C) [Shi 2012]; 1.15 s-1 for GTP (mutant F95Y, pH 7.5, 37°C) [Shi 2012]; 3.06 s-1 for ATP (mutant F95M, pH 7.5, 37°C) [Shi 2012]; 4.35 s-1 for GTP (mutant F95M, pH 7.5, 37°C) [Shi 2012]; 4.37 s-1 for ATP (wild-type, pH 7.5, 37°C) [Shi 2012]; 5.03 s-1 for GTP (wild-type, pH 7.5, 37°C) [Shi 2012]
kcat/KM in Enterococcus casseliflavus: 15 mM-1 s-1 for ATP (mutant F95Y, pH 7.5, 37°C) [Shi 2012]; 23 mM-1 s-1 for GTP (mutant F95Y, pH 7.5, 37°C) [Shi 2012]; 28 mM-1 s-1 for GTP (mutant F95M, pH 7.5, 37°C) [Shi 2012]; 30 mM-1 s-1 for GTP (wild-type, pH 7.5, 37°C) [Shi 2012]; 55 mM-1 s-1 for ATP (mutant F95M, pH 7.5, 37°C) [Shi 2012]; 63 mM-1 s-1 for ATP (wild-type, pH 7.5, 37°C) [Shi 2012]
Function in Enterococcus casseliflavus: malfunction (if the enzyme's binding mode is made impossible because of additional substitutions to the standard 4,5- or 4,6-disubstituted aminoglycoside architecture, as in lividomycin A or the N1-substituted aminoglycosides, it is still possible for these aminoglycosides to bind to the antibiotic binding site by using alternate binding modes, which explains the low rates of noncanonical phosphorylation activities seen in enzyme assays. A clinically observed arbekacin-resistant mutant of APH(2'')-Ia reveals an altered aminoglycoside binding site that can stabilize an alternative binding mode for N1-substituted aminoglycosides. This mutation may alter and expand the aminoglycoside resistance spectrum of the wild-type enzyme in response to developed aminoglycosides) [Caldwell 2018]; APH(2'')-Ia maintains a preferred mode of binding aminoglycosides by using the conserved neamine rings when possible, with flexibility that allows it to accommodate additional rings [Caldwell 2018]; physiological function (the APH(2'')-Ia aminoglycoside resistance enzyme forms the C-terminal domain of the bifunctional AAC(6')-Ie/APH(2'')-Ia enzyme and confers high-level resistance to natural 4,6-disubstituted aminoglycosides. The enzyme can phosphorylate 4,5-disubstituted compounds and aminoglycosides with substitutions at the N1 position) [Caldwell 2018]
Variants in Enterococcus casseliflavus: F95M (no significantly different binding affinities as compared with the wild-type) [Shi 2012]; F95Y (mutation shifts the nucleotide selectivity from a 2.5fold preference for ATP to a 1.5fold preference for GTP) [Shi 2012]; S376N (a clinically identified naturally occuring S376N mutation of APH(2'')-Ia elevates resistance to N1-substituted aminoglycosides but eliminates modification of nonsubstituted compounds. Mutation of serine 376 to asparagine does not lead to substantial rearrangements in the aminoglycoside binding site. In fact, the addition of the larger asparagine residue in place of serine 376 creates an obstruction that prevents binding in the neamine binding pocket. As a result, any compounds that bind using the neamine rings are blocked from the antibiotic binding site of APH(2x02)-Ia. But the mutation remains compatible with one of the alternate binding modes of amikacin, which does not use this site to interact with the enzyme) [Caldwell 2018]
pH optimum in Enterococcus casseliflavus: 7.5 (assay at) [Kaplan 2016, Leban 2017]
Temperature optimum in Enterococcus casseliflavus: 25 °C (assay at) [Kaplan 2016, Leban 2017]
Crystal structure in Enterococcus casseliflavus: apo form and in complex with a bound antibiotic, tobramycin and kanamycin A, to 2.05 A, 1.8 A and 2.15 A resolution, respectively. Substrate binding induces conformational changes, involving rotational shifts of two distinct segments of the enzyme. The helical subdomain is important in substrate specificity [Shi 2011]; crystal structures of isoform APH(2'')-IVa, wild-type and mutant F95M, in complex with either adenosine or guanosine [Shi 2012]; enzyme APH(2'')-Ia crystals, grown with guanosine-beta,gamma-imidotriphosphate (GMPPNP) and a saturating concentration of magnesium, are soaked with ribostamycin, hanging drop vapour diffusion method, mixing of 0.001 ml ofp protein solution with 0.001 ml of reservoir solution containing 100 mM HEPES, pH 7.5, 120 mM MgCl2, 10% PEG 3350, and 10% glycerol, preincubation of the enzyme with 3 mM GMPPNP and 6 mM MgCl2, X-ray diffraction structure determination and analysis at 2.20-2.60 A resolution, model building [Caldwell 2018]; purified enzyme in complex with substrate G418 and sisomicin, mixing 0.001 ml of 6 mg/ml protein and 2.5 mM aminoglycoside in 50 mM HEPES, pH 7.5, and 10 mM MgCl2 with 0.001 ml of reservoir solution containing 12% PEG 3350 w/v, and 50-75 mM ammonium citrate, pH 7.4-7.9, 18°C, X-ray diffraction structure determination and analysis at 3.05 A and 2.35 A resolution, respectively, molecular replacement using chain A of the homologous APH(2'')-IVa-ADP complex (PDB ID 4N57) after removal of the ligand as search model, modeling [Kaplan 2016]
Cloning in Enterococcus casseliflavus: recombinant expression of N-terminally His6-tagged enzyme in Escherichia coli strain BL21(DE3). The catalytic activity of APH(2'')-IVa is independent of the presence of the 6His-tag [Kaplan 2016]; recombinant expression of wild-type and mutant enzymes in Escherichia coli strain BL21(DE3) [Leban 2017]
Purification in Enterococcus casseliflavus: recombinant His6-tagged enzyme from Escherichia coli strain BL21(DE3) bynickel affinity chromatography, ultrafiltration, and gel filtration [Kaplan 2016]
Names used in Enterococcus casseliflavus: aminoglycoside-2''-phosphotransferase type IVa [Shi 2011]; APH(2'')-IVa [Shi 2011, Caldwell 2018, Kaplan 2016, Leban 2017]; APH(2'')-Id [Shi 2012]; aminoglycoside 2''-phosphotransferase IVa [Caldwell 2018, Kaplan 2016]; APH(2'')-Ia aminoglycoside resistance enzyme [Caldwell 2018]; aminoglycoside phosphotransferase [Leban 2017]; APH [Leban 2017]

Protein in Staphylococcus aureus: aacA-aphD (P0A0C1) [Frase 2012, Zhu 2019, Caldwell 2016]
Natural substrates and products in Staphylococcus aureus: GTP is the exclusive phosphate donor at intracellular nucleotide levels [Frase 2012]; GTP + kanamycin -> GDP + kanamycin 2''-phosphate [Zhu 2019]; GTP + gentamicin C1 -> GDP + gentamicin C1 2''-phosphate [Caldwell 2016]; GTP + kanamycin A -> GDP + kanamycin A 2''-phosphate [Caldwell 2016]; GTP + neomycin B -> GDP + neomycin B 2''-phosphate [Caldwell 2016]; GTP + ribostamycin -> GDP + ribostamycin 2''-phosphate [Caldwell 2016]
Substrates and products in Staphylococcus aureus: GTP + amikacin -> GDP + amikacin 2''-phosphate [Frase 2012]; GTP + arbekacin -> GDP + arbekacin 2''-phosphate [Frase 2012]; GTP + dibekacin -> GDP + dibekacin 2''-phosphate [Frase 2012]; GTP + gentamicin C -> GDP + gentamicin C 2''-phosphate [Frase 2012]; GTP + kanamycin A -> GDP + kanamycin A 2''-phosphate [Frase 2012]; GTP + kanamycin B -> GDP + kanamycin B 2''-phosphate [Frase 2012]; GTP + netilmicin -> GDP + netilmicin 2''-phosphate [Frase 2012]; GTP + sisomicin -> GDP + sisomicin 2''-phosphate [Frase 2012]; GTP + tobramycin -> GDP + tobramycin 2''-phosphate [Frase 2012]; the bifunctional enzyme AAC(6')-APH(2'') enzyme shows acetyltransferase activity and phosphotransferase activity, activity measurement in a sigle assay. GTP is more qualified as a phosphate donor than ATP to cause phosphorylation events of AAC(6')-APH(2'') [Zhu 2019]
Cofactors in Staphylococcus aureus: GTP [Zhu 2019]; GTP is more qualified as a phosphate donor than ATP to cause phosphorylation events of AAC(6')-APH(2'') [Zhu 2019]; GTP (binding structure) [Caldwell 2016]; cofactor binding structures, conformations of triphosphate group in structures of APH(2'')-Ia with GTP, GDP, and GMPPNP, overview. Two hydrogen bonds are formed between the triphosphate and residues S214 of the Gly loop and Y237. The nucleoside cosubstrates bind in the cleft between the N lobe (residues 180-279) and C lobe (residues 280-479), and two magnesium ions, Mg1 and Mg2, are consistently resolved with coordinating water molecules [Caldwell 2016]
Metals and ions in Staphylococcus aureus: Mg2+ (required) [Zhu 2019]; Mg2+ (required, magnesium ions, Mg1 and Mg2, are consistently resolved with coordinating water molecules) [Caldwell 2016]
Inhibitors (-) in Staphylococcus aureus: butirosin A/B [Frase 2012]; lividomycin A [Frase 2012]; neomycin B [Frase 2012]; paromomycin [Frase 2012]; inhibitor screening of a chemical library using ultra-high performance liquid chromatography-quadrupole-time-of-flight mass spectrometry, assay method optimization and validation, overview. Poor inhibition by Mer-C-3, Mer-C-8e, and paromomycin [Zhu 2019]; quercetin [Zhu 2019]
Ki in Staphylococcus aureus: 0.00026 mM for neomycin B (pH 7.0, 22°C) [Frase 2012]; 0.0053 mM for paromomycin (pH 7.0, 22°C) [Frase 2012]; 0.011 mM for lividomycin A (pH 7.0, 22°C) [Frase 2012]; 0.14 mM for butirosin A/B (pH 7.0, 22°C) [Frase 2012]; 0.01761 mM for quercetin (pH 7.5, 37°C) [Zhu 2019]
IC50 in Staphylococcus aureus: 0.03074 mM for quercetin (pH 7.5, 37°C) [Zhu 2019]
KM in Staphylococcus aureus: 0.0003 mM for dibekacin (pH 7.0, 22°C) [Frase 2012]; 0.0008 mM for sisomicin (pH 7.0, 22°C) [Frase 2012]; 0.0008 mM for arbekacin (pH 7.0, 22°C) [Frase 2012]; 0.0041 mM for netilmicin (pH 7.0, 22°C) [Frase 2012]; 0.006 mM for gentamicin C (pH 7.0, 22°C) [Frase 2012]; 0.033 mM for amikacin (pH 7.0, 22°C) [Frase 2012]; Michaelis-Menten kinetics [Zhu 2019]; 0.00441 mM for kanamycin (pH 7.5, 37°C) [Zhu 2019]
kcat in Staphylococcus aureus: 0.11 s-1 for tobramycin (pH 7.0, 22°C) [Frase 2012]; 0.12 s-1 for kanamycin B (pH 7.0, 22°C) [Frase 2012]; 0.15 s-1 for dibekacin (pH 7.0, 22°C) [Frase 2012]; 0.57 s-1 for kanamycin A (pH 7.0, 22°C) [Frase 2012]; 2.3 s-1 for arbekacin (pH 7.0, 22°C) [Frase 2012]; 3 s-1 for gentamicin C (pH 7.0, 22°C) [Frase 2012]; 3.7 s-1 for amikacin (pH 7.0, 22°C) [Frase 2012]; 6.5 s-1 for netilmicin (pH 7.0, 22°C) [Frase 2012]; 8.1 s-1 for sisomicin (pH 7.0, 22°C) [Frase 2012]
kcat/KM in Staphylococcus aureus: 110 mM-1 s-1 for amikacin (pH 7.0, 22°C) [Frase 2012]; 500 mM-1 s-1 for dibekacin (pH 7.0, 22°C) [Frase 2012]; 2900 mM-1 s-1 for arbekacin (pH 7.0, 22°C) [Frase 2012]; 5000 mM-1 s-1 for gentamicin C (pH 7.0, 22°C) [Frase 2012]; 10000 mM-1 s-1 for sisomicin (pH 7.0, 22°C) [Frase 2012]; 16000 mM-1 s-1 for netilmicin (pH 7.0, 22°C) [Frase 2012]
Function in Staphylococcus aureus: physiological function (enzyme phosphorylates 4,6-disubstituted aminoglycosides with high efficiency. Despite this proficiency, no resistance is conferred to some of these antibiotics by the enzyme in vivo. Phosphorylation of 4,5-disubstituted and atypical aminoglycosides are negligible and these antibiotics are not substrates. Instead, these aminoglycosides tend to stimulate an intrinsic GTPase activity of the enzyme) [Frase 2012]; the open-closed transition in APH(2'')-Ia brings distal regions of the protein into contact. The enzyme also exhibits a novel phenomenon: a switch between two welldefined triphosphate conformations. Interactions between the helical subdomain and N lobe loops connect enzyme closure to triphosphate activation. APH(2'')-Ia open-closed transition links aminoglycoside binding to catalysis through the Gly loop. In the stabilized conformation, the enzyme does not form most of the interactions that are required for catalysis in kinases. The gamma-phosphate does not coordinate between the two catalytic magnesium ions. There is no catalytic base in position to activate the incoming nucleophile, and no positively charged residue in place to stabilize the leaving group. To hydrogen bonds are formed between the triphosphate and residues S214 of the Gly oop and Y237. Aminoglycoside molecules bind in the cleft between the core (residues 280-322 and 366-432) and helical (residues 322-365 and 433-479) subdomains of the C lobe, the nucleoside cosubstrates bind in the cleft between the N lobe (residues 180-279) and C lobe (residues 280-479), and two magnesium ions, Mg1 and Mg2, are consistently resolved with coordinating water molecules. Aminoglycosides bind to APH(2'')-Ia via conserved rings, while variable rings Dictate reactivity [Caldwell 2016]; physiological function (APH(2'')-Ia is a widely disseminated resistance factor frequently found in clinical isolates of Staphylococcus aureus and pathogenic enterococci, where it is constitutively expressed. APH(2'')-Ia confers high-level resistance to gentamicin and related aminoglycosides through phosphorylation of the antibiotic using GTP as phosphate donor) [Caldwell 2016]
Variants in Staphylococcus aureus: S214A (site-directed mutagenesis) [Caldwell 2016]; Y237F (site-directed mutagenesis, the mutant removes the other hydrogen bond between the phosphate and the protein, and a greatly reduced electron density for the gamma-phosphate is observed) [Caldwell 2016]
pH optimum in Staphylococcus aureus: 7.5 (assay at) [Zhu 2019]
Temperature optimum in Staphylococcus aureus: 37 °C (assay at) [Zhu 2019]
Crystal structure in Staphylococcus aureus: purified recombinant wild-type and mutant enzymes in complex with cofactor GTP, GDP, and especially GMPPNP, and substrates gentamycin C1, rbiostamycin, kanamycin A, neomycin B in diffenrent combinations, X-ray diffraction structure determination and analysis at 2.15-2.50 A resolution [Caldwell 2016]
Names used in Staphylococcus aureus: bifunctional aminoglycoside acetyltransferase(6')-Ie/aminoglycoside phosphotransferase(2'')-Ia [Frase 2012]; AAC(6')-APH(2'') [Zhu 2019]; AME [Zhu 2019]; aminoglycoside-modification enzyme [Zhu 2019]; APH(2'') [Zhu 2019]; AAC(6')-Ie/APH(2'')-Ia [Caldwell 2016]; aac6-aph2 [Caldwell 2016]; aacA-aphD [Caldwell 2016]; aminoglycoside kinase [Caldwell 2016]; APH(2'')-Ia [Caldwell 2016]; bifunctional aminoglycoside acetyltransferase/phosphotransferase [Caldwell 2016]

Protein in Campylobacter jejuni: Q4VR94 [Toth 2013]
Substrates and products in Campylobacter jejuni: ATP + gentamicin -> ADP + gentamicin 2''-phosphate (product: GTP is preferred over ATP) [Toth 2013]; GTP + amikacin -> GDP + amikacin 2''-phosphate [Toth 2013]; GTP + arbekacin -> GDP + arbekacin 2''-phosphate [Toth 2013]; GTP + dibekacin -> GDP + dibekacin 2''-phosphate [Toth 2013]; GTP + gentamicin C -> GDP + gentamicin C 2''-phosphate (product: GTP is preferred over ATP) [Toth 2013]; GTP + isepamicin -> GDP + isepamicin 2''-phosphate [Toth 2013]; GTP + kanamycin A -> GDP + kanamycin A 2''-phosphate [Toth 2013]; GTP + kanamycin B -> GDP + kanamycin B 2''-phosphate [Toth 2013]; GTP + netilmicin -> GDP + netilmicin 2''-phosphate [Toth 2013]; GTP + sisomicin -> GDP + sisomicin 2''-phosphate [Toth 2013]; GTP + tobramycin -> GDP + tobramycin 2''-phosphate [Toth 2013]; no substrates: 4,5-disubstituted antibiotics and the atypical aminoglycoside neamine [Toth 2013]
Inhibitors (-) in Campylobacter jejuni: lividomycin A [Toth 2013]; neamine [Toth 2013]; neomycin B [Toth 2013]; paromomycin [Toth 2013]
Ki in Campylobacter jejuni: 0.00016 mM for neamine (pH 7.0, 22°C) [Toth 2013]; 0.00073 mM for neomycin B (pH 7.0, 22°C) [Toth 2013]; 0.0085 mM for paromomycin (pH 7.0, 22°C) [Toth 2013]; 0.012 mM for lividomycin A (pH 7.0, 22°C) [Toth 2013]
KM in Campylobacter jejuni: 0.00055 mM for kanamycin B (pH 7.0, 22°C) [Toth 2013]; 0.0007 mM for gentamicin C (pH 7.0, 22°C) [Toth 2013]; 0.0008 mM for GTP (pH 7.0, 22°C) [Toth 2013]; 0.001 mM for tobramycin (above 0.001, pH 7.0, 22°C) [Toth 2013]; 0.0011 mM for kanamycin A (pH 7.0, 22°C) [Toth 2013]; 0.0012 mM for dibekacin (pH 7.0, 22°C) [Toth 2013]; 0.0016 mM for sisomicin (pH 7.0, 22°C) [Toth 2013]; 0.0062 mM for arbekacin (pH 7.0, 22°C) [Toth 2013]; 0.01 mM for netilmicin (pH 7.0, 22°C) [Toth 2013]; 0.26 mM for amikacin (pH 7.0, 22°C) [Toth 2013]; 0.56 mM for isepamicin (pH 7.0, 22°C) [Toth 2013]; 2 mM for ATP (pH 7.0, 22°C) [Toth 2013]
kcat in Campylobacter jejuni: 0.25 s-1 for isepamicin (pH 7.0, 22°C) [Toth 2013]; 0.38 s-1 for ATP (pH 7.0, 22°C) [Toth 2013]; 0.38 s-1 for kanamycin B (pH 7.0, 22°C) [Toth 2013]; 0.4 s-1 for GTP (pH 7.0, 22°C) [Toth 2013]; 0.48 s-1 for tobramycin (pH 7.0, 22°C) [Toth 2013]; 0.79 s-1 for dibekacin (pH 7.0, 22°C) [Toth 2013]; 1.7 s-1 for kanamycin A (pH 7.0, 22°C) [Toth 2013]; 4.3 s-1 for arbekacin (pH 7.0, 22°C) [Toth 2013]; 6.5 s-1 for amikacin (pH 7.0, 22°C) [Toth 2013]; 8.3 s-1 for gentamicin C (pH 7.0, 22°C) [Toth 2013]; 17 s-1 for sisomicin (pH 7.0, 22°C) [Toth 2013]; 18 s-1 for netilmicin (pH 7.0, 22°C) [Toth 2013]
kcat/KM in Campylobacter jejuni: 0.19 mM-1 s-1 for ATP (pH 7.0, 22°C) [Toth 2013]; 0.45 mM-1 s-1 for isepamicin (pH 7.0, 22°C) [Toth 2013]; 25 mM-1 s-1 for amikacin (pH 7.0, 22°C) [Toth 2013]; 480 mM-1 s-1 for tobramycin (above 480, pH 7.0, 22°C) [Toth 2013]; 510 mM-1 s-1 for GTP (pH 7.0, 22°C) [Toth 2013]; 660 mM-1 s-1 for dibekacin (pH 7.0, 22°C) [Toth 2013]; 690 mM-1 s-1 for kanamycin B (pH 7.0, 22°C) [Toth 2013]; 690 mM-1 s-1 for arbekacin (pH 7.0, 22°C) [Toth 2013]; 1500 mM-1 s-1 for kanamycin A (pH 7.0, 22°C) [Toth 2013]; 1700 mM-1 s-1 for netilmicin (pH 7.0, 22°C) [Toth 2013]; 11000 mM-1 s-1 for sisomicin (pH 7.0, 22°C) [Toth 2013]; 12000 mM-1 s-1 for gentamicin C (pH 7.0, 22°C) [Toth 2013]
Function in Campylobacter jejuni: physiological function (expression in Escherichia coli confers resistance to the 4,6-disubstituted aminoglycosides kanamycin, tobramycin, dibekacin, gentamicin, and sisomicin, but not to arbekacin, amikacin, isepamicin, or netilmicin, but not to any of the 4,5-disubstituted antibiotics tested) [Toth 2013]
Names used in Campylobacter jejuni: Aph(2'')-If [Toth 2013]

Protein in Enterococcus sp.: studied in [Badarau 2008, Smith 2019]
Reaction and mechanism in Enterococcus sp.: GTP + gentamicin = GDP + gentamicin 2''-phosphate (mechanism of the phosphorylation of aminoglycoside antibiotics by APH(2'') enzymes, detailed overview) [Smith 2019]
Natural substrates and products in Enterococcus sp.: GTP + kanamycin -> GDP + kanamycin 2''-phosphate [Smith 2019]
Substrates and products in Enterococcus sp.: ATP + kanamycin A -> ADP + kanamycin A 2''-phosphate [Badarau 2008]; GTP + gentamicin C -> GDP + gentamicin C 2''-phosphate (product: GTP is preferred over ATP) [Badarau 2008]; GTP + netilmicin -> GDP + netilmicin 2''-phosphate [Badarau 2008]; ITP + dibekacin -> IDP + dibekacin 2''-phosphate [Badarau 2008]; random sequential Bi Bi mechanism. At pH 7.5 the release of guanosine triphosphate is rate-limiting. No substrates: amikacin, isepamicin, neomycin, butirosin, lividomycin A , paromomycin, spectinomycin, streptomycin, apramycin, hygromycin, neamine [Badarau 2008]; UTP + tobramycin -> UDP + tobramycin 2''-phosphate [Badarau 2008]; substrate binding in the APH(2'') enzymes, overview. The substrate molecules are bound in essentially the same orientation in all structures. The neamine moiety of aminoglycosides is nestled against the core subdomain and helix alpha9 such that the A ring projects towards motif 3 in the helical subdomain and the B ring points towards motif 1 and motif 2 in the core subdomain. The C ring then projects back towards the helical domain [Smith 2019]
Cofactors in Enterococcus sp.: GTP [Smith 2019]
Metals and ions in Enterococcus sp.: Mg2+ (required) [Smith 2019]
Inhibitors (-) in Enterococcus sp.: apramycin [Badarau 2008]; butirosin [Badarau 2008]; lividomycin A [Badarau 2008]; neamine [Badarau 2008]; neomycin [Badarau 2008]; paromomycin [Badarau 2008]; the ternary complex between APH(2'')-IIIa, GDP and kanamycin can be regarded as an inactive abortive complex, since the gamma-phosphate group which would normally be transferred to the 2''-hydroxyl of the substrate is absent. The cofactor binding in the ternary complex is similar in detail to that in the previously described binary complex [Smith 2019]
KM in Enterococcus sp.: 0.0045 mM for kanamycin A (pH 7.5, 25°C) [Badarau 2008]; 0.0045 mM for GTP (pH 7.5, 25°C, cosubstrate kanamycin A) [Badarau 2008]; 0.039 mM for ITP (pH 7.5, 25°C, cosubstrate kanamycin A) [Badarau 2008]; 0.09 mM for ATP (pH 7.5, 25°C, cosubstrate kanamycin A) [Badarau 2008]; 0.1 mM for UTP (pH 7.5, 25°C, cosubstrate kanamycin A) [Badarau 2008]
kcat in Enterococcus sp.: 0.09 s-1 for ATP (pH 7.5, 25°C, cosubstrate kanamycin A) [Badarau 2008]; 0.14 s-1 for UTP (pH 7.5, 25°C, cosubstrate kanamycin A) [Badarau 2008]; 0.5 s-1 for gentamicin C (pH 7.5, 25°C) [Badarau 2008]; 0.7 s-1 for tobramycin (pH 7.5, 25°C) [Badarau 2008]; 0.7 s-1 for netilmicin (pH 7.5, 25°C) [Badarau 2008]; 0.7 s-1 for dibekacin (pH 7.5, 25°C) [Badarau 2008]; 0.8 s-1 for kanamycin A (pH 7.5, 25°C) [Badarau 2008]; 0.8 s-1 for GTP (pH 7.5, 25°C, cosubstrate kanamycin A) [Badarau 2008]; 2.1 s-1 for ITP (pH 7.5, 25°C, cosubstrate kanamycin A) [Badarau 2008]
kcat/KM in Enterococcus sp.: 1 mM-1 s-1 for ATP (pH 7.5, 25°C, cosubstrate kanamycin A) [Badarau 2008]; 1.4 mM-1 s-1 for UTP (pH 7.5, 25°C, cosubstrate kanamycin A) [Badarau 2008]; 56 mM-1 s-1 for ITP (pH 7.5, 25°C, cosubstrate kanamycin A) [Badarau 2008]; 180 mM-1 s-1 for kanamycin A (pH 7.5, 25°C) [Badarau 2008]; 180 mM-1 s-1 for GTP (pH 7.5, 25°C, cosubstrate kanamycin A) [Badarau 2008]; 670 mM-1 s-1 for netilmicin (pH 7.5, 25°C) [Badarau 2008]; 1800 mM-1 s-1 for gentamicin C (pH 7.5, 25°C) [Badarau 2008]; 2200 mM-1 s-1 for tobramycin (pH 7.5, 25°C) [Badarau 2008]; 2300 mM-1 s-1 for dibekacin (pH 7.5, 25°C) [Badarau 2008]
Function in Enterococcus sp.: evolution (aminoglycoside phosphotransferases (APHs) are one of three families of aminoglycoside-modifying enzymes that confer high-level resistance to the aminoglycoside antibiotics via enzymatic modification, the APH(2'') family comprises four distinct members) [Smith 2019]; structural basis for the diversity of the mechanism of nucleotide hydrolysis by the aminoglycoside-2''-phosphotransferases. Structure comparisons of the ternary complex of APH(2'')-IIIa with GDP and kanamycin with substrate-bound structures of APH(2'')-Ia, APH(2'')-IIa and APH(2'')-IVa. In contrast to the case for APH(2'')-Ia, where it was proposed that the enzyme-mediated hydrolysis of GTP is regulated by conformational changes in its N-terminal domain upon GTP binding, APH(2'')-IIa, APH(2'')-IIIa and APH(2'')-IVa show no such regulatory mechanism, primarily owing to structural differences in the N-terminal domains of these enzymes. The ternary complex between APH(2'')-IIIa, GDP and kanamycin can be regarded as an inactive abortive complex, since the gamma-phosphate group which would normally be transferred to the 2''-hydroxyl of the substrate is absent. The cofactor binding in the ternary complex is similar in detail to that in the previously described binary complex [Smith 2019]
Variants in Enterococcus sp.: F108L (site-directed mutagenesis, the point mutant and wild-type enzymes have the same structure) [Smith 2019]
Crystal structure in Enterococcus sp.: ternary complex of APH(2'')-IIIa with GDP and kanamycin, the ternary complex s prepared by adding a tenfold molar excess of Mg2-GTP and kanamycin to the apo APH(2'')-IIIa F108L enzyme, followed by incubation of the complex at 4x02C for 2 h, the complex is crystallized from 30% PEG 4000, and 0.1 M Tris-HCl pH 8.5, X-ray diffraction structure determination at 1.34 A resolution, molecular replacement using the binary Mg2-GDP-APH(2'')-IIIa complex as the starting model (PDB ID 3tdw) [Smith 2019]
Cloning in Enterococcus sp.: gene aphA, recombinant expression of wild-type and mutant enzymes in Escherichia coli strain BL21(DE3) [Smith 2019]
Purification in Enterococcus sp.: recombinant wild-type and mutant enzymes from Escherichia coli strain BL21(DE3) by kanamycin and gentamicin affinity chromatography [Smith 2019]
Names used in Enterococcus sp.: aminoglycoside 2''-phosphotransferase type IIIa [Badarau 2008]; aminoglycoside phosphotransferase [Smith 2019]; aminoglycoside-2''-phosphotransferase [Smith 2019]; APH [Smith 2019]; APH(2'')-IIIa [Smith 2019]

References:
[Toth 2013] Toth, M.; Frase, H.; Antunes, N.T.; Vakulenko, S.B. Novel aminoglycoside 2-phosphotransferase identified in a gram-negative pathogen (2013), Antimicrob. Agents Chemother., 57, 452-457.
[Shi 2011] Shi, K.; Houston, D.R.; Berghuis, A.M. Crystal structures of antibiotic-bound complexes of aminoglycoside 2-phosphotransferase IVa highlight the diversity in substrate binding modes among aminoglycoside kinases (2011), Biochemistry, 50, 6237-6244.
[Badarau 2008] Badarau, A.; Shi, Q.; Chow, J.W.; Zajicek, J.; Mobashery, S.; Vakulenko, S. Aminoglycoside 2''-phosphotransferase type IIIa from Enterococcus (2008), J. Biol. Chem., 283, 7638-7647.
[Shi 2012] Shi, K.; Berghuis, A.M. Structural basis for dual nucleotide selectivity of aminoglycoside 2-phosphotransferase IVa provides insight on determinants of nucleotide specificity of aminoglycoside kinases (2012), J. Biol. Chem., 287, 13094-13102.
[Frase 2012] Frase, H.; Toth, M.; Vakulenko, S. Revisiting the nucleotide and aminoglycoside substrate specificity of the bifunctional aminoglycoside acetyltransferase(6')-Ie/aminoglycoside phosphotransferase(2'')-Ia enzyme (2012), J. Biol. Chem., 287, 43262-43269.
[Smith 2019] Smith, C.; Toth, M.; Stewart, N.; Maltz, L.; Vakulenko, S. Structural basis for the diversity of the mechanism of nucleotide hydrolysis by the aminoglycoside-2''-phosphotransferases (2019), Acta Crystallogr. Sect. D, 75, 1129-1137 .
[Caldwell 2018] Caldwell, S.J.; Berghuis, A.M. Plasticity of Aminoglycoside Binding to Antibiotic Kinase APH(2'')-Ia (2018), Antimicrob. Agents Chemother., 62, e00202-18 .
[Kaplan 2016] Kaplan, E.; Guichou, J.F.; Chaloin, L.; Kunzelmann, S.; Leban, N.; Serpersu, E.H.; Lionne, C. Aminoglycoside binding and catalysis specificity of aminoglycoside 2''-phosphotransferase IVa A thermodynamic, structural and kinetic study (2016), Biochim. Biophys. Acta, 1860, 802-813 .
[Leban 2017] Leban, N.; Kaplan, E.; Chaloin, L.; Godreuil, S.; Lionne, C. Kinetic characterization and molecular docking of novel allosteric inhibitors of aminoglycoside phosphotransferases (2017), Biochim. Biophys. Acta, 1861, 3464-3473 .
[Zhu 2019] Zhu, L.; Liu, R.; Liu, T.; Zou, X.; Xu, Z.; Guan, H. A novel strategy to screen inhibitors of multiple aminoglycoside-modifying enzymes with ultra-high performance liquid chromatography-quadrupole-time-of-flight mass spectrometry (2019), J. Pharm. Biomed. Anal., 164, 520-527 .
[Caldwell 2016] Caldwell, S.J.; Huang, Y.; Berghuis, A.M. Antibiotic binding drives catalytic activation of aminoglycoside kinase APH(2'')-Ia (2016), Structure, 24, 935-945 .